Possible Homo sapiens genes, matched automatically to the figure's text: UVRAG, VMP1, AMBRA1, ATG14, PTEN, TSC2, TSC1, RHEB, ATG3, ULK1, ULK2, ATG7, ATG12, ATG5, ATG10

Caption: Schematic representation of the molecular regulation of autophagy. Growth factor signalling activates the PI3K/Akt/mTORC1 pathway resulting in autophagy inhibition. mTORC1 is also activated by amino acids and nutrient rich conditions, whereas starvation and oxidative stress induce autophagy via mTORC1 inhibition. Starvation and hypoxia can also induce autophagy through AMPK activation. Beclin 1-Vps34-Vps15 complex (or PI3KCIII complex) is required for the induction of autophagy, and the interaction between its components is regulated by interacting proteins (blue boxes): Rubicon, Mcl-1, and Bcl-XL/Bcl-2 are negative regulators, whereas proteins, such as UVRAG, Atg14, Bif-1, VMP-1, and Ambra-1, through their interaction with Beclin-1 and Vps34, promote the activity of the PI3KCIII complex inducing autophagy. Numerous kinases (red boxes) are involved in autophagy regulation: ERK and JNK-1 can induce autophagy by releasing Bcl-2 inhibition through its phosphorylation; Akt inhibits autophagy via Beclin 1 phosphorylation, whereas DAPK-mediated phosphorylation of Beclin 1 promotes autophagy. Finally, PKA and PKC negatively regulate autophagy acting on LC3. Atg4, Atg3, Atg7 and Atg10 are autophagy-related proteins which mediate the formation of the LC3-II complex and the Atg12-Atg5-Atg16L complex, and they may represent additional control points in the autophagic pathway.
Paper: Roles of Autophagy Induced by Natural Compounds in Prostate Cancer. V. Naponelli, et al. Biomed Res Int. 2015;2015:121826. PMC4364006, F2
Pathway figure: The molecular regulation of autophagy
